Organism: Corynebacterium efficiens (strain DSM 44549 / YS-314 / AJ 12310 / JCM 11189 / NBRC 100395)

Sub-pathway: chorismate from D-erythrose 4-phosphate and phosphoenolpyruvate
Step 2 of 7: 3-dehydroquinate synthase, gene aroB (CE1740), UniProt Q8FT31, EC 4.2.3.4
  7-phospho-2-dehydro-3-deoxy-D-arabino-heptonate = 3-dehydroquinate + phosphate [RHEA:21968]
  Cofactors: NAD(+), Co(2+), Zn(2+)
  Location: Cytoplasm
  Function: Catalyzes the conversion of 3-deoxy-D-arabino-heptulosonate 7-phosphate (DAHP) to dehydroquinate (DHQ).
  Evidence for the pathway: by sequence model
Step 3 of 7: 3-dehydroquinate dehydratase 1, gene aroQ1 (CE0442), UniProt Q8FSF1, EC 4.2.1.10
  3-dehydroquinate = 3-dehydroshikimate + H2O [RHEA:21096]
Step 3 of 7: 3-dehydroquinate dehydratase 2, gene aroQ2 (CE1739), UniProt Q8FT32, EC 4.2.1.10
  3-dehydroquinate = 3-dehydroshikimate + H2O [RHEA:21096]
  Function: Catalyzes a trans-dehydration via an enolate intermediate.
Step 4 of 7: Quinate/shikimate dehydrogenase (NAD(+)), gene aroE (CE0443), UniProt Q8FSF0, EC 1.1.1.-, 1.1.1.24
  L-quinate + NAD(+) = 3-dehydroquinate + NADH + H(+) [RHEA:22364]
  shikimate + NAD(+) = 3-dehydroshikimate + NADH + H(+) [RHEA:17741]
  Function: Involved in the biosynthesis of the chorismate, which leads to the biosynthesis of aromatic amino acids, and plays a key role in the quinate degradation pathway. Catalyzes the NAD(+)-dependent oxidation of both quinate and shikimate to 3-dehydroquinate and 3-dehydroshikimate, respectively. It can only use NAD.
  Evidence for the pathway: by similarity
Step 5 of 7: Shikimate kinase, gene aroK (CE1741), UniProt Q8FT30, EC 2.7.1.71
  shikimate + ATP = 3-phosphoshikimate + ADP + H(+) [RHEA:13121]
  Cofactors: Mg(2+)
  Location: Cytoplasm
  Evidence for the pathway: by sequence model
Step 6 of 7: 3-phosphoshikimate 1-carboxyvinyltransferase, gene aroA (CE0779), UniProt Q8FRI2, EC 2.5.1.19
  3-phosphoshikimate + phosphoenolpyruvate => 5-O-(1-carboxyvinyl)-3-phosphoshikimate + phosphate [RHEA:21256]
  Location: Cytoplasm
  Function: Catalyzes the transfer of the enolpyruvyl moiety of phosphoenolpyruvate (PEP) to the 5-hydroxyl of shikimate-3-phosphate (S3P) to produce enolpyruvyl shikimate-3-phosphate and inorganic phosphate.
  Evidence for the pathway: by sequence model
Step 7 of 7: Chorismate synthase, gene aroC (CE1743), UniProt Q8FT29, EC 4.2.3.5
  5-O-(1-carboxyvinyl)-3-phosphoshikimate = chorismate + phosphate [RHEA:21020]
  Cofactors: FMNH2
  Evidence for the pathway: by sequence model

Pathway: chorismate biosynthesis (metabolic intermediate biosynthesis) in Corynebacterium efficiens (strain DSM 44549 / YS-314 / AJ 12310 / JCM 11189 / NBRC 100395).
